Caption: Induction of carbohydrate metabolic pathways upon plant’s exposure to avirulent pathogens and pathogen-derived elicitors contributes to positive and negative regulation of defense responses. Carbohydrate metabolic pathways such as glycolysis, the pentose phosphate pathway and the tricarboxylic acid cycle (TCA) are shown in yellow, indicating upregulation in the presence of avirulent pathogens or pathogen-derived elicitors. Some proteins, such as CwINV, HXK, CPR5, and PDC, are highlighted as components proposed to play a positive (arrows) or negative (blunt-ended lines) role in regulating known defense responses (shown in pink) such as the generation of reactive oxygen species (ROS) and the activation of pathogenesis-related proteins (PR) leading to the hypersensitive response (HR). HXK, hexokinase; CPR5, constitutive expresser of PR genes 5; PDC, pyruvate decarboxylase; ISL, isocitrate lyase. Dashed lines represent hypothetical regulatory mechanisms.
Paper: Regulation of primary plant metabolism during plant-pathogen interactions and its contribution to plant defense. Clemencia M. Rojas, et al. Front Plant Sci. 2014;5:17. PMC3919437, F1
Pathway figure: Induction of carbohydrate metabolic pathways upon plant’s exposure to avirulent pathogens and pathogen-derived elicitors contributes to positive and negative regulation of defense responses
